A drug

Properties
Formula: (C8H11NO5S)2. C16H20N2
Exact mass: 706.2342
Mol weight: 706.83

Efficacy
Antibacterial, Cell wall biosynthesis inhibitor, beta-Lactamase inhibitor, Synergist (penicilline/cephalosporin)

Targets
beta-lactamases

Interactions
Drug interaction

Class
Antibacterial
DG01710  beta-Lactam antibiotic
DG01713  Penicillin skeleton group
DG01480  Penicillin
DG01479  beta-Lactamase inhibitor

Name of this drug: Sulbactam benzathine (USAN)
KEGG drug D03705

Classification
Anatomical Therapeutic Chemical (ATC) classification > J ANTIINFECTIVES FOR SYSTEMIC USE > J01 ANTIBACTERIALS FOR SYSTEMIC USE > J01C BETA-LACTAM ANTIBACTERIALS, PENICILLINS > J01CG Beta-lactamase inhibitors > J01CG01 Sulbactam
Drug groups > Antibacterial > DG01710  beta-Lactam antibiotic > DG01713  Penicillin skeleton group > DG01480  Penicillin > DG00545  Sulbactam
Drug groups > Antibacterial > DG01479  beta-Lactamase inhibitor > DG00545  Sulbactam
Antimicrobials > Antibacterials > Cell wall biosynthesis inhibitor, beta-lactam > beta-Lactamase inhibitor

Comment
ATC code: J01CG01
Chemical structure group: DG00545

Cross-references
CAS: 83031-43-0
PubChem: 17397796
LigandBox: D03705
